Altered, Photoreceptor patterning
Key event 1640, AOP-Wiki

Level of organisation: Cellular
Organ: retina
Upstream events: Decreased plasma RA level; Decreased, Triiodothyronine (T3)
Downstream events: Altered, Visual function
Taxa (evidence): zebrafish (high), rainbow trout (moderate), mice, rat, Vertebrates (moderate)
Life stages: Embryo (moderate), Juvenile (moderate), Larvae (moderate), All life stages (high)
Sex: Male (moderate), Female

Part of:
- Inhibition of retinaldehyde dehydrogenase leads to population decline (AOP 297, as key event)
- Thyroperoxidase inhibition leading to altered visual function via altered photoreceptor patterning (AOP 365, as key event)

How it works:
Photoreceptors in the retina of vertebrates and invertebrates are the cells that are responsible for phototransduction. The main groups of photoreceptor cells are rods, active at very low light levels, and cones, active at higher light levels and responsible for color vision. Photoreceptor subtypes are characterized by different opsins (light-sensitive proteins) that respond to light with different wavelengths.
The opsin characterizing rods is rhodopsin. Cones are further divided in several subtypes. The opsins characterizing these subtypes are generally grouped in S-opsins (short wavelength-sensitive), M-opsins (medium wavelength-sensitive) and L-opsins (long wavelength-sensitive). The occurrence of different opsins is species-specific (see Taxonomic applicability).
The distribution of photoreceptor subtypes within the retina is also referred to as photoreceptor patterning and has a quantitative component (typical ratios of photoreceptor subtypes) as well as a spatial component (organization of photoreceptor subtypes). Depending on the species, the spatial organization is stochastic/regionalized (human, fruit fly), regionalized (mouse), or ordered (zebrafish).
During early development, photoreceptor subtypes differentiate from retinal progenitor cells. In a later stage of embryo or juvenile development, already differentiated cone photoreceptors can also switch opsin expression to a different opsin type. In general, this opsin switch is characterized by a switch in opsin expression from short to longer wavelength-sensitive opsins. An opsin switch is part of normal eye development and has been documented mostly in fish species (Shand et al., 2002; Cheng et al., 2006; Cheng and Flamarique, 2007; Matsumoto and Ishibashi, 2016; Mackin et al., 2019), and also in rodents (Lukats et al., 2005).
Under some circumstances, photoreceptor patterning and opsin switching can be altered. This can manifest itself as altered numbers of photoreceptor subtypes leading to an altered ratio of photoreceptor subtypes and/or altered spatial organization (Raymond et al., 2014).

How it is measured or detected:
In general, photoreceptor cell types are quantified and/or localized based on their opsin expression. The target for measurement therefore are the opsins. They can be measured either on the mRNA or on the protein level.
Altered opsin expression patterns indicative of altered ratios of photoreceptor subtypes are often detected by relative quantification of mRNA coding for the specific opsins expressed in the photoreceptor subtypes using qPCR (quantitative polymerase chain reaction) (Allison et al., 2006; Mackin et al., 2019). This is a straightforward technique that many laboratories have available.
Several methods can be used to obtain information on spatial patterning and to count photoreceptor types.
-
Immunohistochemistry allows for labelling specific opsins (protein level) with antibodies, mostly through the use of primary antibodies specific to the target and secondary antibodies that bind to the primary antibodies and are conjugated to e.g., a fluorescent label or alkaline phosphatase that produces a measurable product (Allison et al., 2006; DuVal et al., 2014; Houbrechts et al., 2016; DuVal and Allison, 2018). This is typically performed on retinal wholemounts or cryosections.
-
In situ hybridization is used to label opsin mRNA using complementary oligonucleotide probes on retinal sections (Allison et al., 2006; Gan and Flamarique, 2010; Glaschke et al., 2010; DuVal et al., 2014; Karagic et al., 2018; Mackin et al., 2019).
-
Zebrafish transgenic lines expressing fluorescent reporters in specific photoreceptor types (again associated with opsin expression) have also been successfully used to analyse photoreceptor counts, spatial patterning and opsin switches (Raymond et al., 2014; Mackin et al., 2019). Examples include lines reporting rhodopsin, blue cone or UV cone expression (Raymond et al., 2014).

Taxonomic applicability:
Based on available evidence, it seems plausible that this key event is applicable across all life stages and for a wide variety of taxa including vertebrates and invertebrates.
-
Taxonomic applicability
Rod and cone pigments all diverged from a common ancestor through a series of duplication events (Nathans et al., 1986). These duplication events gave rise to important taxonomic differences in opsin genes. As an example, humans have three cone photoreceptor types expressing long (L, red), medium (M, green), or short (S, blue) wavelength‐specific opsins (Nathans et al., 1986), while the zebrafish genome has two red (LWS-1 and LWS-2), four green (RH2-1, RH2-2, RH2-3, and RH2-4), and single blue (SWS2) and ultraviolet (SWS1) opsin genes (Chinen et al., 2003). Suzuki et al. (2013) further discuss that some species have pure cone types that express a single opsin, while others have mixed cone types expressing different opsins simultaneously. The authors suggested that expression of thrbeta2 in progenitor cells results in pure L-opsin cones in zebrafish. This is opposed to expression of thrbeta2 in later in postmitotic cells resulting in mixed cones in mice.
The importance of normal ratios of photoreceptor types and the concept of photoreceptor patterning however seems to be applicable to a wide range of species, including vertebrates and invertebrates. Retinal patterning of different taxa can be stochastic/regionalized (human, fruit fly), regionalized (mouse), or ordered (zebrafish) and has evolved to suit different environments and behaviors (Raymond et al., 2014; Viets et al., 2016). Since normal patterning differs among taxa, changes in patterning should be considered within species.
During early development, photoreceptor subtypes differentiate from retinal progenitor cells. In a later stage of embryo or juvenile development, already differentiated cone photoreceptors can also switch opsin expression to a different opsin type. Such opsin switch is part of normal eye development and has been documented mostly in fish (Shand et al., 2002; Cheng et al., 2006; Cheng and Flamarique, 2007; Matsumoto and Ishibashi, 2016), and also in rodents (Lukats et al., 2005) and humans (Cornish et al., 2004). This opsin switch is characterized by a switch in opsin expression from short to longer wavelength-sensitive opsins. For example, in salmonids, single cones express ultraviolet (SWS-1) opsin during embryonic development and switch to blue (SWS-2) opsin as the fish grow (Gan and Flamarique, 2010). In zebrafish a switch occurs from LWS-2 to the longer wavelength LWS-1 opsin (Tsujimura et al., 2010; Mitchell et al., 2015; Mackin et al., 2019). Mitchell et al. (2015) and Mackin et al. (2019) even confirmed opsin switching in real time using developing transgenic zebrafish. In rodents and humans, the opsin switch involves a switch from S to M opsins.
Teleost fish and salamanders are capable of regenerating the retina following injury, while mammals do not have this innate capacity to regenerate the retina (Mader and Cameron, 2004; Lamba et al., 2008; Van Gelder and Kaur, 2015). Studies have shown however that opsin expression in terminally differentiated mammalian cones also remains subject to alterations (Glaschke et al., 2011). Therefore, in addition to alterations during development, alterations of photoreceptor patterning in the adult retina are also expected to be relevant across taxa.
-
Life-stage applicability
Normal photoreceptor patterning is established during development and this process can be altered by various circumstances (Mackin et al., 2019). Therefore, this key event is applicable to early life stages in which the retina is under development.
Juvenile zebrafish show some plasticity in opsin expression (Mackin et al., 2019). This type of phenotypic plasticity appears common among fish as a result of changes in habitats.
Since teleosts and salamanders can regenerate the retina after injury, the process of restoring photoreceptor patterning can also be affected in the adult life stage (Mader and Cameron, 2006).
In adult mice and rats, the normal pattern of opsin expression and distribution can be reversibly altered, suggesting that opsin expression in terminally differentiated mammalian cones also remains subject to alterations (Glaschke et al., 2011).
Taken together, there is good evidence that this key event is applicable across all life stages.
-
Sex applicability
Zebrafish are undifferentiated gonochorists since both sexes initially develop an immature ovary (Maack and Segner, 2003). Immature ovary development progresses until approximately the onset of the third week. Later, in female fish immature ovaries continue to develop further, while male fish undergo transformation of ovaries into testes. Final transformation into testes varies among male individuals, however finishes usually around 6 weeks post fertilization. Establishment of photoreceptor patterning during early development is therefore expected to be independent of sex.
A few studies have shown that sex hormones can regulate spectral sensitivity, and this is probably related to the importance of perceiving breeding coloration. In sexually mature male sticklebacks, androgen is a key factor in enhancing sensitivity to red light via regulation of opsin gene expression (Shao et al., 2014). This is in line with the need to detect the red breeding color of males during the breeding season. Lizards also regulate opsin expression seasonally, and this appears to be related to evaluation of the coloration of potential mates. Tseng et al. (2018) showed that testosterone regulates opsin expression in a sexually dimorphic lizard and that males and females show opposite shifts in opsin expression during the breeding season.
In mammals, medium (green) and long (red) wavelength-sensitive opsin genes are located on the X chromosome, leading to sex-linked color vision deficiencies where male individuals are more susceptible (Jacobs, 2009).
Studies have shown sexual dimorphism of photoreceptor patterning in Arthropoda such as the fruitfly and the small white butterfly (Arikawa et al., 2005; Hilbrant et al., 2014). The crustacean Euphilomedes carcharodonta exhibits radical sexual dimorphism of the lateral eyes. Females have only a tiny, simple lateral eye while males have elaborate ommatidial eyes. This coincides with differences in the expression of genes related to eye development and phototransduction (Sajuthi et al., 2015).
Alterations in normal photoreceptor patterning can be expected to occur across sexes. Based on the general evidence of sexual dimorphism in terms of spectral sensitivity, sex specific alterations may occur in sexually mature organisms.

References:
Allison, W.T., Dann, S.G., Veldhoen, K.M., Hawryshyn, C.W., 2006. Degeneration and regeneration of ultraviolet cone photoreceptors during development in rainbow trout. Journal of Comparative Neurology 499, 702-715.
Arikawa, K., Wakakuwa, M., Qiu, X.D., Kurasawa, M., Stavenga, D.G., 2005. Sexual dimorphism of short-wavelength photoreceptors in the small white butterfly, Pieris rapae crucivora. Journal of Neuroscience 25, 5935-5942.
Cheng, C.L., Flamarique, I.N., 2007. Chromatic organization of cone photoreceptors in the retina of rainbow trout: single cones irreversibly switch from UV (SWS1) to blue (SWS2) light sensitive opsin during natural development. Journal of Experimental Biology 210, 4123-4135.
Cheng, C.L., Flamarique, I.N., Harosi, F.I., Rickers-Haunerland, J., Haunerland, N.H., 2006. Photoreceptor layer of salmonid fishes: Transformation and loss of single cones in juvenile fish. Journal of Comparative Neurology 495, 213-235.
Chinen, A., Hamaoka, T., Yamada, Y., Kawamura, S., 2003. Gene duplication and spectral diversification of cone visual pigments of zebrafish. Genetics 163, 663-675.
Cornish, E.E., Xiao, M., Yang, Z.T., Provis, J.M., Hendrickson, A.E., 2004. The role of opsin expression and apoptosis in determination of cone types in human retina. Experimental Eye Research 78, 1143-1154.
DuVal, M.G., Allison, W.T., 2018. Photoreceptor Progenitors Depend Upon Coordination of gdf6a, thr beta, and tbx2b to Generate Precise Populations of Cone Photoreceptor Subtypes. Investigative Ophthalmology & Visual Science 59, 6089-6101.
DuVal, M.G., Oel, A.P., Allison, W.T., 2014. gdf6a Is Required for Cone Photoreceptor Subtype Differentiation and for the Actions of tbx2b in Determining Rod Versus Cone Photoreceptor Fate. Plos One 9.
Gan, K.J., Flamarique, I.N., 2010. Thyroid Hormone Accelerates Opsin Expression During Early Photoreceptor Differentiation and Induces Opsin Switching in Differentiated TR alpha-Expressing Cones of the Salmonid Retina. Developmental Dynamics 239, 2700-2713.
Glaschke, A., Glosmann, M., Peichl, L., 2010. Developmental Changes of Cone Opsin Expression but Not Retinal Morphology in the Hypothyroid Pax8 Knockout Mouse. Investigative Ophthalmology & Visual Science 51, 1719-1727.
Glaschke, A., Weiland, J., Del Turco, D., Steiner, M., Peichl, L., Glosmann, M., 2011. Thyroid Hormone Controls Cone Opsin Expression in the Retina of Adult Rodents. Journal of Neuroscience 31, 4844-4851.
Hilbrant, M., Almudi, I., Leite, D.J., Kuncheria, L., Posnien, N., Nunes, M.D.S., McGregor, A.P., 2014. Sexual dimorphism and natural variation within and among species in the Drosophila retinal mosaic. Bmc Evolutionary Biology 14.
Houbrechts, A.M., Vergauwen, L., Bagci, E., Van Houcke, J., Heijlen, M., Kulemeka, B., Hyde, D.R., Knapen, D., Darras, V.M., 2016. Deiodinase knockdown affects zebrafish eye development at the level of gene expression, morphology and function. Molecular and Cellular Endocrinology 424, 81-93.
Jacobs, G.H., 2009. Evolution of colour vision in mammals. Philosophical Transactions of the Royal Society B-Biological Sciences 364, 2957-2967.
Karagic, N., Harer, A., Meyer, A., Torres-Dowdall, J., 2018. Heterochronic opsin expression due to early light deprivation results in drastically shifted visual sensitivity in a cichlid fish: Possible role of thyroid hormone signaling. Journal of Experimental Zoology Part B-Molecular and Developmental Evolution 330, 202-214.
Lamba, D., Karl, M., Rehl, T., 2008. Neural regeneration and cell replacement: A view from the eye. Cell Stem Cell 2, 538-549.
Lukats, A., Szabo, A., Rohlich, P., Vigh, B., Szel, A., 2005. Photopigment coexpression in mammals: comparative and developmental aspects. Histology and Histopathology 20, 551-574.
Maack, G., Segner, H., 2003. Morphological development of the gonads in zebrafish. Journal of Fish Biology 62, 895-906.
Mackin, R.D., Frey, R.A., Gutierrez, C., Farre, A.A., Kawamura, S., Mitchell, D.M., Stenkamp, D.L., 2019. Endocrine regulation of multichromatic color vision. Proceedings of the National Academy of Sciences of the United States of America 116, 16882-16891.
Mader, M., Cameron, D., 2006. Effects of induced systemic hypothyroidism upon the retina: Regulation of thyroid hormone receptor alpha and photoreceptor production. Molecular Vision 12, 915-930.
Mader, M.M., Cameron, D.A., 2004. Photoreceptor differentiation during retinal development, growth, and regeneration in a metamorphic vertebrate. Journal of Neuroscience 24, 11463-11472.
Matsumoto, T., Ishibashi, Y., 2016. Sequence analysis and expression patterns of opsin genes in the longtooth grouper Epinephelus bruneus. Fisheries Science 82, 17-27.
Mitchell, D.M., Stevens, C.B., Frey, R.A., Hunter, S.S., Ashino, R., Kawamura, S., Stenkamp, D.L., 2015. Retinoic Acid Signaling Regulates Differential Expression of the Tandemly-Duplicated Long Wavelength-Sensitive Cone Opsin Genes in Zebrafish. Plos Genetics 11.
Nathans, J., Thomas, D., Hogness, D.S., 1986. MOLECULAR-GENETICS OF HUMAN COLOR-VISION - THE GENES ENCODING BLUE, GREEN, AND RED PIGMENTS. Science 232, 193-202.
Raymond, P.A., Colvin, S.M., Jabeen, Z., Nagashima, M., Barthel, L.K., Hadidjojo, J., Popova, L., Pejaver, V.R., Lubensky, D.K., 2014. Patterning the Cone Mosaic Array in Zebrafish Retina Requires Specification of Ultraviolet-Sensitive Cones. Plos One 9.
Sajuthi, A., Carrillo-Zazueta, B., Hu, B., Wang, A., Brodnansky, L., Mayberry, J., Rivera, A.S., 2015. Sexually dimorphic gene expression in the lateral eyes of Euphilomedes carcharodonta (Ostracoda, Pancrustacea). Evodevo 6.
Shand, J., Hart, N.S., Thomas, N., Partridge, J.C., 2002. Developmental changes in the cone visual pigments of black bream Acanthopagrus butcheri. Journal of Experimental Biology 205, 3661-3667.
Shao, Y.T., Wang, F.Y., Fu, W.C., Yan, H.Y., Anraku, K., Chen, I.S., Borg, B., 2014. Androgens Increase Iws Opsin Expression and Red Sensitivity in Male Three-Spined Sticklebacks. Plos One 9.
Tseng, W.H., Lin, J.W., Lou, C.H., Lee, K.H., Wu, L.S., Wang, T.Y., Wang, F.Y., Irschick, D.J., Lin, S.M., 2018. Opsin gene expression regulated by testosterone level in a sexually dimorphic lizard. Scientific Reports 8.
Tsujimura, T., Hosoya, T., Kawamura, S., 2010. A Single Enhancer Regulating the Differential Expression of Duplicated Red-Sensitive Opsin Genes in Zebrafish. Plos Genetics 6.
Van Gelder, R.N., Kaur, K., 2015. Vision Science: Can Rhodopsin Cure Blindness? Current Biology 25, R713-R715.
Viets, K., Eldred, K.C., Johnston, R.J., 2016. Mechanisms of Photoreceptor Patterning in Vertebrates and Invertebrates. Trends in Genetics 32, 638-659.